Curated chemical-gene interactions, Comparative Toxicogenomics Database
Organism: Bos taurus

Interactions in context:
- TNF protein results in increased abundance of the compound (PMID 19092986)

Compound: Leukotriene C4 (MeSH D017997)
